Data on one enzyme class from the literature (BRENDA) (part 1 of 2)
Reaction: 2-hydroxy-1,2-diphenylethanone = 2 benzaldehyde
Natural substrates and products in Pseudomonas fluorescens: 2-hydroxy-1,2-diphenylethanone <=> benzaldehyde [Dominguez de Maria 2008, Chakraborty 2008, Brandt 2008, Zavrel 2008]; 2-hydroxy-1,2-diphenylethanone -> 2 benzaldehyde [Hernandez 2017, Maugeri 2014]; 2-hydroxy-1,2-diphenylethanone <=> 2 benzaldehyde (i.e. (R)-benzoin) [Zhang 2014]
Substrates and products in Pseudomonas fluorescens: anisoin -> 4-methoxybenzaldehyde + 4-methoxybenzaldehyde [Gonzales 1989]; benzoin -> benzaldehyde + benzaldehyde [Gonzales 1989, Demir 2003, Hinrichsen 1994, Ansorge-Schumacher 2006, Knoll 2006, Mikolajek 2007a, Calik 2006, Dominguez de Maria 2007]; benzaldehyde + dimethoxy acetaldehyde -> (R)-2-hydroxy-3,3-dimethoxy-1-phenylpropane-1-one [Demir 2003]; benzaldehyde + methoxy acetaldehyde -> (R)-2-hydroxy-3-methoxy-1-phenylpropane-1-one [Demir 2003]; 3-ethoxybenzaldehyde -> (R)-1,2-di(3-ethoxyphenyl)-2-hydroxyethanone [Hischer 2005]; 3-methylbenzaldehyde -> (R)-2-hydroxy-1,2-di(3-tolyl)-ethanone [Hischer 2005]; 4-ethoxybenzaldehyde -> (R)-1,2-di(4-ethoxyphenyl)-2-hydroxyethanone [Hischer 2005]; benzofuran-2-carbaldehyde -> (R)-1,2-di(benzo-furan-2-yl)-2-hydroxyethanone [Hischer 2005]; furan-3-carbaldehyde -> (R)-1,2-di(3-furanyl)-2-hydroxyethanone [Hischer 2005]; thiophene-3-carbaldehyde -> (R)-2-hydroxy-1,2-di(3-thienyl)ethanone [Hischer 2005]; benzaldehyde + benzaldehyde -> benzoin [Maraite 2007, Wiemann 2009]; 2-hydroxypropiophenone -> ? [Janzen 2006, Knoll 2006]; benzaldehyde + (R)-2,2-dimethyl-1,3-dioxolan-4-carbaldehyde -> acyloin + benzoin [Janzen 2006]; benzoin <=> benzaldehyde + benzaldehyde [Janzen 2006, Hildebrand 2007, Kuehl 2007, Dominguez de Maria 2006]; unable to cleave acetoin [Janzen 2006]; acetaldehyde + 3-chlorobenzaldehyde <=> (R)-1-(3-chloro-phenyl)-2-hydroxy-propan-1-one [Hildebrand 2007]; dimethoxy acetaldehyde + benzaldehyde -> (R)-2-hydroxy-3,3-dimethoxy-1-phenyl-propan-1-one [Hildebrand 2007]; methoxy acetaldehyde + 4-methoxybenzaldehyde <=> (R)-2-hydroxy-3-methoxy-1-(4-methoxy-phenyl)-propan-1-one [Hildebrand 2007]; furan-3-carbaldehyde + furan-3-carbaldehyde -> (R)-1,2-di(3-furanyl)-2-hydroxyethanone [Ansorge-Schumacher 2006]; 3-methoxybenzaldehyde <=> (R)-3,3'-dimethoxybenzoin [Kuehl 2007]; 3-methoxybenzaldehyde + 2-chlorobenzaldehyde <=> (R)-3-methoxy-2'-chlorobenzoin [Kuehl 2007]; acetaldehyde -> (R)-acetoin [Dominguez de Maria 2007]; cyclohexylaldehyde + acetaldehyde -> 1-cyclohexyl 2-hydroxypropanone [Dominguez de Maria 2007]; isovaleraldehyde -> (R)-5-hydroxy-2,7-dimethyloctan-4-one [Dominguez de Maria 2007]; isobutyraldehyde, pivalaldehyde, and tert-butylacetaldehyde are no substrates [Dominguez de Maria 2007]; n-butanal -> (R)-5-hydroxyoctan-4-one [Dominguez de Maria 2007]; n-pentanal -> (R)-6-hydroxydecan-5-one [Dominguez de Maria 2007]; propanal -> 4-hydroxyhexan-3-one [Dominguez de Maria 2007]
Substrates and products in Pseudomonas fluorescens: benzoin <=> benzaldehyde + benzaldehyde (the reaction is observed only in the liquid phase) [Mikolajek 2007b]; 4-methoxybenzaldehyde -> (R)-1,2-di-(4-methoxy-phenyl)-2-hydroxy-ethan-1-one [Dominguez de Maria 2006]; benzaldehyde + acetaldehyde -> (R)-2-hydroxy-1-phenylpropanone [Dominguez de Maria 2006]; furan-carbaldehyde -> (R)-1,2-difuryl-2-hydroxy-ethan-1-one [Dominguez de Maria 2006]; (R)-benzoin <=> benzaldehyde + benzaldehyde [Stillger 2006]; 3-chlorobenzaldehyde + acetaldehyde <=> (R)-(3-chlorophenyl)-2-hydroxy-1-propanone [Stillger 2006]; benzaldehyde + acetaldehyde <=> (R)-2-hydroxy-1-phenylpropanone [Stillger 2006]; benzaldehyde + 2,2-dimethoxyacetaldehyde -> 3,3-dimethoxy-2-hydroxy-1-phenyl-propanone [Dominguez de Maria 2008]; benzaldehyde + acetaldehyde -> 2-hydroxy-1-phenylpropanone [Dominguez de Maria 2008]; furan-2-aldehyde + 2,2-dimethoxyacetaldehyde -> 3,3-dimethoxy-2-hydroxy-1-furan-2-yl-propanone [Dominguez de Maria 2008]; (E)-2-oxo-4(pyridin-3-yl)-3-but-3-enoic acid -> (E)-3-(pyridine-3-yl)acrylaldehyde [Chakraborty 2008]; benzoylformic acid -> ? [Chakraborty 2008]; phenylpyruvic acid -> ? [Chakraborty 2008]; methyl benzoylphosphonate -> ? [Brandt 2008, Brandt 2010]; 3,5-dimethoxy-benzaldehyde -> (R)-3,3',5,5'-tetramethoxy-benzoin [Zavrel 2008]; 3,5-dimethoxy-benzaldehyde + 3,5-dimethoxy-benzaldehyde -> (R)-3,3',5,5'-tetramethoxy-benzoin [Schmidt 2009]; propanal + propanal -> (S)-propioin [Mikolajek 2009]; (R)-benzoin -> benzaldehyde + benzaldehyde [Brandt 2010]; Benzoylformate -> ? [Brandt 2010]; shows no reaction with benzoylphosphonate [Brandt 2010]; 2-furaldehyde + 2-furaldehyde -> (R)-2,2'-furoin (product: i.e. (R)-1,2-di(furan-2-yl)-2-hydroxyketone) [Natalia 2011]; 2-furaldehyde + 2-furaldehyde <=> 2,2'-furoin [Van Den Wittenboer 2010]; 3,5-dimethoxybenzaldehyde + 3,5-dimethoxybenzaldehyde <=> 3,3',5,5'-tetramethoxybenzoin [Van Den Wittenboer 2010]; benzaldehyde + 2-methylbutanal -> (2R,3S)-2-hydroxy-3-methyl-1-phenylpentan-1-one + 1-hydroxy-3-methyl-1-phenylpentan-2-one (product: 63% (2R,3S)-2-hydroxy-3-methyl-1-phenylpentan-1-one, 85% syn product, plus 37% 1-hydroxy-3-methyl-1-phenylpentan-2-one, 40% syn product) [Mueller 2013]; benzaldehyde + 2-methylpentanal -> (2R,3S)-2-hydroxy-3-methyl-1-phenylhexan-1-one + 1-hydroxy-3-methyl-1-phenylhexan-2-one (product: 50% (2R,3S)-2-hydroxy-3-methyl-1-phenylhexan-1-one, more than 99% syn poduct, plus 50% 1-hydroxy-3-methyl-1-phenylhexan-2-one) [Mueller 2013]
Substrates and products in Pseudomonas fluorescens: benzaldehyde + 2-methylpropanal -> (2R)-2-hydroxy-3-methyl-1-phenylbutan-1-one + 1-hydroxy-3-methyl-1-phenylbutan-2-one (product: 50% (2R)-2-hydroxy-3-methyl-1-phenylbutan-1-one, more than 99% enantiomeric excess, plus 50% 1-hydroxy-3-methyl-1-phenylbutan-2-one, 93% enantiomeric excess) [Mueller 2013]; enzyme catalyzes the diastereoselective carboligation of aldehydes when benzaldehyde acts as the donor, and (+/-)-2-methyl-alkyl-aldehydes are used as acceptor substrates. When benzaldehyde is taken as an acceptor aldehyde, the diastereoselectivities obtained are poor in all cases tested [Mueller 2013]; 2,2'-[propane-1,3-diylbis(oxy)]bis(3-chlorobenzaldehyde) -> (15R)-4,10-dichloro-15-hydroxy-7,8-dihydro-6H-dibenzo[f,j][1,5]dioxacycloundecin-14(15H)-one (50% conversion) [Hernandez 2017]; 2,2'-[propane-1,3-diylbis(oxy)]bis(3-methoxybenzaldehyde) -> (15R)-15-hydroxy-4,10-dimethoxy-7,8-dihydro-6H-dibenzo[f,j][1,5]dioxacycloundecin-14(15H)-one (72% conversion) [Hernandez 2017]; 2,2'-[propane-1,3-diylbis(oxy)]bis(5-methoxybenzaldehyde) -> (15R)-15-hydroxy-2,12-dimethoxy-7,8-dihydro-6H-dibenzo[f,j][1,5]dioxacycloundecin-14(15H)-one (89% conversion) [Hernandez 2017]; 2,2'-[propane-1,3-diylbis(oxy)]dibenzaldehyde -> (15S)-15-hydroxy-7,8-dihydro-6H-dibenzo[f,j][1,5]dioxacycloundecin-14(15H)-one [Hernandez 2017]; 2-[3-(2-formylphenoxy)propoxy]pyridine-3-carbaldehyde -> (14R)-14-hydroxy-7,8-dihydro-6H-[1,5]benzodioxacycloundecino[6,7-b]pyridin-15(14H)-one + (15R)-15-hydroxy-7,8-dihydro-6H-[1,5]benzodioxacycloundecino[6,7-b]pyridin-14(15H)-one (99% conversion) [Hernandez 2017]; 3,3'-[butane-1,4-diylbis(oxy)]dibenzaldehyde -> 3-(4-[3-[[3-[4-(4-formylphenoxy)butoxy]phenyl](hydroxy)acetyl]phenoxy]butoxy)benzaldehyde [Hernandez 2017]; 3,3'-[propane-1,3-diylbis(oxy)]dibenzaldehyde -> 3-(3-[3-[[3-[3-(4-formylphenoxy)propoxy]phenyl](hydroxy)acetyl]phenoxy]propoxy)benzaldehyde [Hernandez 2017]; 5-bromo-2-[3-(2-formylphenoxy)propoxy]benzaldehyde -> (15R)-12-bromo-15-hydroxy-7,8-dihydro-6H-dibenzo[f,j][1,5]dioxacycloundecin-14(15H)-one + (15R)-2-bromo-15-hydroxy-7,8-dihydro-6H-dibenzo[f,j][1,5]dioxacycloundecin-14(15H)-one (35% conversion) [Hernandez 2017]; 5-chloro-2-[3-(2-formylphenoxy)propoxy]benzaldehyde -> (15R)-12-chloro-15-hydroxy-7,8-dihydro-6H-dibenzo[f,j][1,5]dioxacycloundecin-14(15H)-one + (15R)-2-chloro-15-hydroxy-7,8-dihydro-6H-dibenzo[f,j][1,5]dioxacycloundecin-14(15H)-one (72% conversion) [Hernandez 2017]; 2 benzaldehyde -> 2-hydroxy-1,2-diphenylethanone (95% conversion) [Maugeri 2014]
Substrates and products in Pseudomonas fluorescens: 2 butyraldehyde -> (R)-5-hydroxy-4-octanone (96% conversion) [Maugeri 2014]; 2 valeraldehyde -> (R)-6-hydroxy-5-decanone (98% conversion) [Maugeri 2014]; 2-furaldehyde -> (R)-furoin (75% conversion) [Maugeri 2014]; 2 1H-indazole-6-carbaldehyde -> (2R)-2-hydroxy-1,2-di(1H-indazol-6-yl)ethan-1-one [Peng 2021]; 2 1H-pyrrole-2-carbaldehyde -> (2R)-2-hydroxy-1,2-di(1H-pyrrol-2-yl)ethan-1-one [Peng 2021]; 2 2-furaldehyde -> (R)-2,2'-furoin [Peng 2021]; 2 3-hydroxy-4-methoxybenzaldehyde -> (2R)-2-hydroxy-1,2-bis(3-hydroxy-4-methoxyphenyl)ethan-1-one [Peng 2021]; 2 4-formylbenzonitrile -> 4,4'-[(1R)-1-hydroxy-2-oxoethane-1,2-diyl]dibenzonitrile [Peng 2021]; 2 4-hydroxy-3-methoxybenzaldehyde -> (2R)-2-hydroxy-1,2-bis(4-hydroxy-3-methoxyphenyl)ethan-1-one [Peng 2021]; 2 4-hydroxybenzaldehyde -> (2R)-2-hydroxy-1,2-bis(4-hydroxyphenyl)ethan-1-one [Peng 2021]; 2 4-nitrobenzaldehyde -> (2R)-2-hydroxy-1,2-bis(4-nitrophenyl)ethan-1-one [Peng 2021]; 2 benzaldehyde -> benzoin [Peng 2021]; 2 naphthalene-2-carbaldehyde -> (2R)-2-hydroxy-1,2-di(naphthalen-2-yl)ethan-1-one [Peng 2021]; 2 phenanthrene-9-carbaldehyde -> (2R)-2-hydroxy-1,2-di(phenanthren-9-yl)ethan-1-one [Peng 2021]; 2 pyridine-3-carbaldehyde -> (2R)-2-hydroxy-1,2-di(pyridin-3-yl)ethan-1-one [Peng 2021]; 2-furaldehyde + 2,2-dimethoxyacetaldehyde -> (2R)-1-(furan-2-yl)-2-hydroxy-3,3-dimethoxypropan-1-one [Peng 2021]; benzaldehyde + 2,2-dimethoxyacetaldehyde -> (2R)-2-hydroxy-3,3-dimethoxy-1-phenylpropan-1-one [Peng 2021]; naphthalene-2-carbaldehyde + 2,2-dimethoxyacetaldehyde -> (2R)-2-hydroxy-3,3-dimethoxy-1-(naphthalen-2-yl)propan-1-one [Peng 2021]; pyridine-3-carbaldehyde + 2,2-dimethoxyacetaldehyde -> (2R)-2-hydroxy-3,3-dimethoxy-1-(pyridin-3-yl)propan-1-one [Peng 2021]
Cofactors in Pseudomonas fluorescens: thiamine diphosphate (absolute requirement, 0.01 mM optimal, more than 0.5 mM: inhibition) [Gonzales 1989]; thiamine diphosphate [Demir 2003, Hinrichsen 1994, Mosbacher 2005, Mikolajek 2007a, Dominguez de Maria 2008, Chakraborty 2008, Brandt 2008, Zavrel 2008, Schmidt 2009, Mikolajek 2009, Brandt 2010, Wiemann 2009, Van Den Wittenboer 2010, Zhang 2014]; thiamine diphosphate (dependent, four molecules are located within the protein) [Maraite 2007]; thiamine diphosphate (dependent, the optimal concentration is 0.1-5 mM, a significant loss of activity is observed with a concentration below 0.01 mM) [Janzen 2006]; thiamine diphosphate (dependent) [Hildebrand 2007, Kuehl 2007, Knoll 2006, Calik 2006, Dominguez de Maria 2007, Mikolajek 2007b]; thiamine diphosphate (dependent, only in the presence of both cofactors, 0.015 mM Mg2+ and thiamine diphosphate, a significant enzymatic stabilisation is achieved) [Dominguez de Maria 2006]; thiamine diphosphate (0.5 mM, substantial for the stability of BAL) [Stillger 2006]; thiamine diphosphate (dependent on) [Natalia 2011, Maugeri 2014]
Metals and ions in Pseudomonas fluorescens: Ba2+ (less effective than Mg2+ or Mn2+ or Ca2+) [Gonzales 1989]; Ca2+ (1 mM, absolute requirement of a divalent cation, may be substituted by Mn2+ or Mg2+) [Gonzales 1989]; Cu2+ (less effective than Mg2+ or Mn2+ or Ca2+) [Gonzales 1989]; Mg2+ (1 mM, absolute requirement for a divalent cation, may be substituted by Mn2+ or Ca2+) [Gonzales 1989]; Mn2+ (1 mM, absolute requirement for a divalent cation, may be substituted by Mg2+ or Ca2+) [Gonzales 1989]; Co2+, Zn2+, Ni2+, Fe2+, Al2+ at 1 mM are ineffective. KCl, NaCl, NH4Cl at 1-160 mM: no influence [Gonzales 1989]; Mg2+ (four molecules are located within the protein) [Maraite 2007]; Mg2+ (dependent, 1-5 mM) [Janzen 2006]; Mg2+ [Dominguez de Maria 2007, Dominguez de Maria 2008, Chakraborty 2008, Brandt 2008, Zavrel 2008, Schmidt 2009, Mikolajek 2009]; Mg2+ (dependent, only in the presence of both cofactors, 0.015 mM Mg2+ and thiamine diphosphate, a significant enzymatic stabilisation is achieved) [Dominguez de Maria 2006]; Mg2+ (0.5 mM, substantial for the stability of BAL) [Stillger 2006]; Mg2+ (dependent on) [Wiemann 2009]; Mg2+ (required) [Natalia 2011, Van Den Wittenboer 2010, Maugeri 2014]
Activators (+) in Pseudomonas fluorescens: thiamine diphosphate (the cofactor is fixed at the two ends in separate domains, suspending a comparatively mobile thiazolium ring between them) [Mosbacher 2005]; dimethyl sulfoxide (highest activity between 20% and 30% dimethyl sulfoxide (v/v) with a peak at 25%. Records of pH-activity profiles at different dimethyl sulfoxide concentrations and constant ionic strength (100 mM) reveals a strong influence of the cosolvent on the activity of BAL, and indicates a cross effect on the optimal pH with a shift of profiles to the alkaline milieu. Correlation between the dependency on pH and dimethyl sulfoxide concentration is due to interaction of dimethyl sulfoxide with the amino acid side chain Glu50 in the catalytic site of the biocatalyst) [Schmidt 2009]; synthetic BAL activity in KH2PO4 buffer (pH 8.5, 30% v/v dimethyl sulfoxide) reveals that the ionic strength of the buffer system has a very strong reciprocal effect on the activity of BAL, i.e. in a range between 25 mM and 500 mM, highest initial rates are observed at lowest ionic strength, and activity decreases with increasing ionic strength [Schmidt 2009]
Inhibitors (-) in Pseudomonas fluorescens: 2-Acetoxy-1,2-bis(4'-methoxyphenyl)-ethanone (0.2 mM: 50% inhibition) [Gonzales 1989]; Desoxyanisoin (0.4 mM: 50% inhibition) [Gonzales 1989]; desoxybenzoin (0.9 mM: 50% inhibition) [Gonzales 1989]; benzoylformic acid at 0.9 mM, pyruvic acid at 10 mM, acetoin at 10 mM, N-ethylmaleimide at 20 mM, dithiothreitol at 5 mM are no inhibitors [Gonzales 1989]; thiamine diphosphate (more than 0.5 mM: inhibition, requirement for 0.01 mM) [Gonzales 1989]; Urea (4 mM: inactivation) [Gonzales 1989]; Mg2+ (inhibitory above 7.5 mM) [Janzen 2006]; propanal [Mikolajek 2007a]; propanal (deactivates in the presence of high concentration) [Mikolajek 2009]; BAL encapsulated in the standard polyelectrolyte multilayer-system retains only about 2% of its native specific activity. An activity decrease of 50% is observed as a result of the deposition of every additional polyelectrolyte layer on the enzyme or when free BAL is dissolved in an aqueous system. Adsorption of two poly(allylamine) hydrochloride/poly(styrene sulfonate) sodium salt double layers on whole cells containing BAL reduces their catalytic activity to 0.01% of the initial value [Wiemann 2009]
Ki in Pseudomonas fluorescens: 0.2 mM for 2-Acetoxy-1,2-bis(4'-methoxyphenyl)-ethanone (37°C, pH 8) [Gonzales 1989]; 0.4 mM for Desoxyanisoin (37°C, pH 8) [Gonzales 1989]; 0.9 mM for desoxybenzoin (37°C, pH 8) [Gonzales 1989]
KM in Pseudomonas fluorescens: 0.009 mM for Benzoin (37°C, pH 8) [Gonzales 1989]; 0.0325 mM for Anisoin (37°C, pH 8) [Gonzales 1989]; 0.045 mM for Benzoin (mutant enzyme A480I, in the presence of 15% (v/v) PEG-400, in 50 mM Tris at 30°C and pH 7.5) [Janzen 2006]; 0.047 mM for Benzoin (mutant enzyme A28S, in the presence of 15% (v/v) PEG-400, in 50 mM Tris at 30°C and pH 7.5) [Janzen 2006]; 0.048 mM for Benzoin (wild type enzyme, in the presence of 15% (v/v) PEG-400, in 50 mM Tris at 30°C and pH 7.5) [Janzen 2006]; 0.055 mM for Benzoin (mutant enzyme H286A, in the presence of 15% (v/v) PEG-400, in 50 mM Tris at 30°C and pH 7.5) [Janzen 2006]; 0.067 mM for Benzoin (mutant enzyme F484I, in the presence of 15% (v/v) PEG-400, in 50 mM Tris at 30°C and pH 7.5) [Janzen 2006]; 0.3 mM for 2-hydroxypropiophenone (wild type enzyme, at 30°C and pH 7.5) [Janzen 2006]; 0.6 mM for 2-hydroxypropiophenone (mutant enzyme A28S, at 30°C and pH 7.5) [Janzen 2006]; 0.9 mM for 2-hydroxypropiophenone (mutant enzyme H286A, at 30°C and pH 7.5) [Janzen 2006]; 1.2 mM for 2-hydroxypropiophenone (mutant enzyme F484I, at 30°C and pH 7.5) [Janzen 2006]; 5 mM for 2-hydroxypropiophenone (mutant enzyme A480I, at 30°C and pH 7.5) [Janzen 2006]; 10 mM for benzaldehyde (in 50 mM potassium phosphate at 30°C and pH 7.5) [Janzen 2006]; 0.06 mM for (R)-3,3'-dimethoxybenzoin (in 50 mM potassium phosphate buffer (pH 8), containing 0.5 mM thiamine diphosphate and 0.5 mM MgCl2) [Kuehl 2007]; 2.1 mM for 3-Methoxybenzaldehyde (in 50 mM potassium phosphate buffer (pH 8), containing 0.5 mM thiamine diphosphate and 0.5 mM MgCl2) [Kuehl 2007]; 0.2 mM for Benzoin (in TEA buffer (35 mM, pH 8) containing 0.35 mM thiamine diphosphate, 0.35 mM MgSO4, and 30% (v/v) DMSO, at 20°C) [Stillger 2006]; 2.2 mM for benzaldehyde (in TEA buffer (35 mM, pH 8) containing 0.35 mM thiamine diphosphate, 0.35 mM MgSO4, and 30% (v/v) DMSO, at 20°C) [Stillger 2006]; 6 mM for acetaldehyde (in TEA buffer (35 mM, pH 8) containing 0.35 mM thiamine diphosphate, 0.35 mM MgSO4, and 30% (v/v) DMSO, at 20°C) [Stillger 2006]; 0.005 mM for 3,5-dimethoxy-benzaldehyde (Michaelis constant for second binding substrate, mechanistic model) [Zavrel 2008]; 0.007 mM for 3,5-dimethoxy-benzaldehyde (Michaelis constant for second binding substrate, mechanistic model) [Zavrel 2008]; 0.01 mM for 3,5-dimethoxy-benzaldehyde (Michaelis constant for first binding substrate, simplified model) [Zavrel 2008]; 0.012 mM for 3,5-dimethoxy-benzaldehyde (Michaelis constant for first binding substrate, simplified model) [Zavrel 2008]
KM in Pseudomonas fluorescens: 0.042 mM for 3,5-dimethoxy-benzaldehyde (Michaelis constant for second binding substrate, simplified model) [Zavrel 2008]; 0.047 mM for 3,5-dimethoxy-benzaldehyde (Michaelis constant for second binding substrate, simplified model) [Zavrel 2008]; 0.05 mM for 3,5-dimethoxy-benzaldehyde (Michaelis constant for first binding substrate, mechanistic model) [Zavrel 2008]; 0.975 mM for (R)-3,3',5,5'-tetramethoxy-benzoin (Michaelis constant for product, mechanistic model) [Zavrel 2008]; 1.205 mM for (R)-3,3',5,5'-tetramethoxy-benzoin (Michaelis constant for product, mechanistic model) [Zavrel 2008]; 415 mM for propanal (in aqueous solution) [Mikolajek 2009]
kcat in Pseudomonas fluorescens: 1.6 s-1 for 2-hydroxypropiophenone (mutant enzyme A28S, at 30°C and pH 7.5) [Janzen 2006]; 2.8 s-1 for 2-hydroxypropiophenone (mutant enzyme H286A, at 30°C and pH 7.5) [Janzen 2006]; 3.4 s-1 for 2-hydroxypropiophenone (wild type enzyme, at 30°C and pH 7.5) [Janzen 2006]; 4 s-1 for 2-hydroxypropiophenone (mutant enzyme F484I, at 30°C and pH 7.5) [Janzen 2006]; 4.9 s-1 for 2-hydroxypropiophenone (mutant enzyme A480I, at 30°C and pH 7.5) [Janzen 2006]; 6.6 s-1 for Benzoin (mutant enzyme A480I, in the presence of 15% (v/v) PEG-400, in 50 mM Tris at 30°C and pH 7.5) [Janzen 2006]; 9.5 s-1 for Benzoin (mutant enzyme A28S, in the presence of 15% (v/v) PEG-400, in 50 mM Tris at 30°C and pH 7.5) [Janzen 2006]; 22 s-1 for Benzoin (mutant enzyme F484I, in the presence of 15% (v/v) PEG-400, in 50 mM Tris at 30°C and pH 7.5) [Janzen 2006]; 56.4 s-1 for Benzoin (mutant enzyme H286A, in the presence of 15% (v/v) PEG-400, in 50 mM Tris at 30°C and pH 7.5) [Janzen 2006]; 66.9 s-1 for Benzoin (wild type enzyme, in the presence of 15% (v/v) PEG-400, in 50 mM Tris at 30°C and pH 7.5) [Janzen 2006]; 45.44 s-1 for 3,5-dimethoxy-benzaldehyde (simplified model) [Zavrel 2008]; 46.12 s-1 for 3,5-dimethoxy-benzaldehyde (mechanistic model) [Zavrel 2008]; 46.15 s-1 for 3,5-dimethoxy-benzaldehyde (mechanistic model) [Zavrel 2008]; 234 s-1 for benzaldehyde (pH 8, 30°C) [Peng 2021]
Specific activity in Pseudomonas fluorescens: 11690 µmol/min/mg [Gonzales 1989]; 1.09 µmol/min/mg (propanal carboligation) [Mikolajek 2009]; 0.22 µmol/min/mg (enzyme-polyelectrolyte multilayer capsules) [Wiemann 2009]; 10.9 µmol/min/mg (native enzyme) [Wiemann 2009]
Variants in Pseudomonas fluorescens: A28S (mutant shows decarboxylase activity towards 2-keto acids) [Janzen 2006]; A480I (reduced lyase activity) [Janzen 2006]; F484I (reduced lyase activity) [Janzen 2006]; H286A (reduced lyase activity) [Janzen 2006]; H29A (the role of His29 in cofactor activation and catalysis is delineated) [Brandt 2008]; W163A (the role of Trp163 in cofactor activation and catalysis is delineated) [Brandt 2008]; A28S (point mutation converts BAL into a true benzoylformate decarboxylase. Km value for (R)-benzoin is virtually identical to that of the wild-type enzyme but whose kcat value is reduced ca. 10fold. Can decarboxylate benzoylformate, has a substrate spectrum comparable to that of benzoylformate decarboxylase, albeit with reduced activity. Methyl benzoylphosphonate and benzoylphosphonate act as competitive inhibitors in a time- and concentration-dependent manner) [Brandt 2010]; H29A (the mutant shows 2.7% of wild type activity) [Zhang 2014]
Subunits in Pseudomonas fluorescens: x * 53000, SDS-PAGE [Gonzales 1989]; tetramer (4 * 54000, gel filtration) [Janzen 2006]; homotetramer (4 * 58919) [Chakraborty 2008, Zavrel 2008]; homotetramer [Brandt 2008]; tetramer (4 * 58000, SDS-PAGE) [Wiemann 2009]
Molecular weight in Pseudomonas fluorescens: 53000 Da (x * 53000, SDS-PAGE) [Gonzales 1989]; 80000 Da (gel filtration) [Gonzales 1989]; 58000 Da (deduced from nucleotide sequence) [Hinrichsen 1994]; 54000 Da (4 * 54000, gel filtration) [Janzen 2006]; 59800 Da (His-tagged BAL subunit, SDS-PAGE and MALDI-TOF-MS) [Janzen 2006]; 216000 Da (gel filtration) [Janzen 2006]; 58919 Da (4 * 58919) [Chakraborty 2008, Zavrel 2008]; 58920 Da (monomer, calculated from sequence) [Chakraborty 2008, Zavrel 2008]; 58000 Da (4 * 58000, SDS-PAGE) [Wiemann 2009]
pH optimum in Pseudomonas fluorescens: 7.5-8.5 (broad) [Gonzales 1989]; 8 (pH-optimum of both the lyase and the ligase reaction, in potassium phosphate, Tris, and imidazole buffers) [Janzen 2006]; 7-7.2 [Calik 2006]; 9.5 (highest carboligation activity, 10fold increase in activity compared to pH 7.0) [Dominguez de Maria 2006]; 9 (highest carboligation activity) [Stillger 2006]; 8 (activity assay) [Dominguez de Maria 2008, Chakraborty 2008, Brandt 2008]; 8.5 (activity assay) [Zavrel 2008]; increase of the optimal pH of BAL with increasing concentrations of dimethyl sulfoxide [Schmidt 2009]; 8 [Mikolajek 2009]; 7.4 [Wiemann 2009]
pH range in Pseudomonas fluorescens: 6-8.5 (no activity at pH 6 and below, maximal activity at pH 7.5-8.5) [Gonzales 1989]
Temperature optimum in Pseudomonas fluorescens: 37 °C (assay at) [Gonzales 1989]; 35 °C (maximal activity for the benzoin lyase reaction) [Janzen 2006]; 20 °C (activity assay) [Dominguez de Maria 2008]; 30 °C (activity assay) [Chakraborty 2008, Brandt 2008]; 25 °C (activity assay) [Zavrel 2008]; 37 °C (propioin reaction) [Mikolajek 2009]
pI in Pseudomonas fluorescens: 4.6 (isoelectric focusing) [Janzen 2006]; 4.6 [Wiemann 2009]
pH stability in Pseudomonas fluorescens: 6-8 (in potassium phosphate, Tris, and imidazole buffers, pH values below 6 lead to complete inactivation after about one day, while the enzyme shows some activity when kept above pH 8) [Janzen 2006]; 10 (sharp decrease in activity above pH 10) [Dominguez de Maria 2006]; 7 (maximum of enzyme stability is achieved at pH 7) [Stillger 2006]
Thermal stability in Pseudomonas fluorescens: 25 °C (a concentration of 1 mM MgSO4 and 0.01 mM thiamine diphosphate is sufficient to keep BAL stable at 25°C) [Janzen 2006]; 37 °C (reaction temperature shall not exceed 37°C, in the presence of 5 mM MgSO4 and 0.1 mM thiamine diphosphate the enzyme's activity is reduced by only 15% over 3 h at 37°C, however, a concentration of 1 mM MgSO4 and 0.01 mM thiamine diphosphate leads to more than 40% inactivation within 3 h at 37°C) [Janzen 2006]; 30-40 °C (at 30 and 40°C in aqueous solution, the relative activity increases slightly during the first measurements, and after that the decrease is very low. At 50°C, a strong exponential decrease is observed. No significant differences of half-life between 30°C and 40°C with 16 and 18 h, respectively, whereas at 50°C, a strong decrease of the half-life is observed with 0.4 h) [Mikolajek 2009]; 45.9 °C (T50 value, i.e. 50% residual activity after 10 min) [Peng 2021]
Stability in Pseudomonas fluorescens: recombinant enzyme entrapped in polyvinyl alcohol and suspended in hexane is stable in hexane for 1 week at 4°C and for more than 1 month at -20°C [Hischer 2005]; the half-life of BAL in the presence of the investigated solvents, but without formation of distinct solvent phases is 17.3 h, 5.6 h and 3.2 h for saturation with methyl-tert-butylether, 2-octanone, and toluene, respectively, in non-reactive monophasic media. With MTBE, 2-octanone, and toluene, very similar half-lives of 1.5 h, 1.4 h and 2.0 h are found for unmodified BAL under process conditions in reactive biphasic media. The initial activity of BAL decreases to approximately 60%, when methoxy-poly(ethylene) glycol (mPEG)750 is attached, and to 70%, when a longer-chain mPEG2000 is used. Overall, the modification with mPEG leads to good stabilization of BAL under non-reactive conditions. The strongest effect is achieved against toluene, where the stability of mPEG2000-BAL surpasses the stability of unmodified BAL by factor 18 [Van Den Wittenboer 2010]
Storage in Pseudomonas fluorescens: -20°C, purified enzyme, stable for at least 2 months [Gonzales 1989]; 30°C, in cofactor-free potassium phosphate buffer at pH 7.0, 3 h, 65% loss of activity [Janzen 2006]; -20°C [Schmidt 2009]
Organic solvents in Pseudomonas fluorescens: DMSO (the addition of 20% (v/v) DMSO is useful to enhance both the solubility of aromatic substrates and products and the stability of BAL) [Janzen 2006]; dithiothreitol (positive effect on the enzyme stability) [Dominguez de Maria 2006]; DMSO (30% (v/v) is optimal for the enzyme activity and stability) [Dominguez de Maria 2006]; DMSO (BAL is stabilized significantly in the presence of 30% (v/v) DMSO) [Stillger 2006]; 1-octanol (log P value 3.0, half life 60 h) [Dominguez de Maria 2008]; cyclohexane (log P value 2.7, half life 10 h) [Dominguez de Maria 2008]; dibutyl ether (log P value 1.4, half life 670 h) [Dominguez de Maria 2008]; dichloromethane (log P value 1.5, half life 3 h) [Dominguez de Maria 2008]; diethyl ether (log P value 0.8, half life 240 h) [Dominguez de Maria 2008]; diisopropyl ether (log P value 2.6, half life 50 h) [Dominguez de Maria 2008]; Ethyl acetate (log P value 0.7, half life 12 h) [Dominguez de Maria 2008]; heptane (log P value 3.3, half life 5 h) [Dominguez de Maria 2008]; isohexane (log P value 3.9, half life 15 h) [Dominguez de Maria 2008]; tert-butyl methyl ether (log P value 1.0, half life 750 h) [Dominguez de Maria 2008]; tetrahydrofuran (log P value 0.4, half life 0 h) [Dominguez de Maria 2008]; toluene (log P value 2.3, half life 1 h) [Dominguez de Maria 2008]
Crystal structure in Pseudomonas fluorescens: hanging drop vapour diffusion method, structure of the recombinant seleno-L-methionine-labelled enzyme with bound cofactor thiamine diphosphate at 2.6 A resolution [Mosbacher 2005]; in 0.1 M Tris-HCl pH 7.5, 0.2 M potassium isothiocyanate, 10% (w/v) polyethylene glycol 1000, and 10% polyethylene glycol 8000 [Maraite 2007]; the structure of benzaldehyde lyase in its covalent complex with methyl benzoylphosphonate is determined to 2.49 A [Brandt 2008]; cocrystallization of mutant A28S with inhibitors methyl benzoylphosphonate and benzoylphosphonate. The introduced serine residue of the mutant is phosphorylated by benzoylphosphonate [Brandt 2010]
Cloning in Pseudomonas fluorescens: expression in Escherichia coli [Hinrichsen 1994, Peng 2021]; expression in Pseudomonas putida [Hinrichsen 1994]; expressed in Escherichia coli BL21 (DE3) cells [Maraite 2007]; expressed in Escherichia coli strain SG13009 [Janzen 2006, Ansorge-Schumacher 2006]; expressed in Escherichia coli strain K12 (ATCC 10798) [Calik 2006]; expressed in Escherichia coli [Dominguez de Maria 2006, Maugeri 2014]; the plasmid pKK-BAL-His is constructed for expression of wild-type BAL in Escherichia coli BL21DE3pLysS cells [Chakraborty 2008, Brandt 2008]; for expression in Escherichia coli cells [Zavrel 2008]; expressed in Escherichia coli from SG13009prep4 (pBAL-His6) [Schmidt 2009]; expressed in Escherichia coli strain SG13009 containing plasmid pBALhis6 [Wiemann 2009]; expressed in Escherichia coli SG13009 cells [Natalia 2011]; expressed in Escherichia coli SG13009 pRep4 cells [Van Den Wittenboer 2010]

Enzyme: EC 4.1.2.38: benzoin aldolase.
Class: Lyases > Carbon-carbon lyases > Aldehyde-lyases
Synonyms: BAL, benzaldehyde lyase, benzoin aldolase, BZL, BznB, lyase, benzaldehyde
Protein in Pseudomonas fluorescens: strain biovar I [Gonzales 1989, Demir 2003, Hinrichsen 1994, Janzen 2006, Hildebrand 2007, Kuehl 2007, Mikolajek 2007a, Dominguez de Maria 2007, Mikolajek 2007b, Dominguez de Maria 2006]; studied in [Mosbacher 2005, Ansorge-Schumacher 2006, Knoll 2006, Stillger 2006, Dominguez de Maria 2008, Brandt 2008, Zavrel 2008]; biovar I [Hischer 2005, Maraite 2007, Calik 2006, Schmidt 2009, Mikolajek 2009, Brandt 2010, Wiemann 2009, Natalia 2011, Van Den Wittenboer 2010, Hernandez 2017]; bznB (P51853) [Chakraborty 2008, Mueller 2013, Zhang 2014, Maugeri 2014, Peng 2021]

References:
[Gonzales 1989] Gonzales, B.; Vicuna, R. Benzaldehyde lyase, a novel thiamine PPi-requiring enzyme, from Pseudomonas fluorescens biovar I (1989), J. Bacteriol., 171, 2401-2405.
[Demir 2003] Demir, A.S.; Sesenoglu, O.; Dunkelmann, P.; Muller, M. Benzaldehyde lyase-catalyzed enantioselective carboligation of aromatic aldehydes with mono- and dimethoxy acetaldehyde (2003), Org. Lett., 5, 2047-2050.
[Hinrichsen 1994] Hinrichsen, P.; Gomez, I.; Vicuna, R. Cloning and sequencing of the gene encoding benzaldehyde lyase from Pseudomonas fluorescens biovar I (1994), Gene, 144, 137-138.
[Mosbacher 2005] Mosbacher, T.G.; Mueller, M.; Schulz, G.E. Structure and mechanism of the ThDP-dependent benzaldehyde lyase from Pseudomonas fluorescens (2005), FEBS J., 272, 6067-6076.
[Hischer 2005] Hischer, T.; Gocke, D.; Fernandez, M.; Hoyos, P.; Alcantara, A.R.; Sinisterra, J.V.; Hartmeier, W.; Ansorge-Schumacher, M.B. Stereoselective synthesis of novel benzoins catalysed by benzaldehyde lyase in a gel-stabilised two-phase system (2005), Tetrahedron, 61, 7378-7383.
[Maraite 2007] Maraite, A.; Schmidt, T.; Ansoerge-Schumacher, M.B.; Brzozowski, A.M.; Grogan, G. Structure of the ThDP-dependent enzyme benzaldehyde lyase refined to 1.65 A resolution (2007), Acta Crystallogr. Sect. F, F63, 546-548.
[Janzen 2006] Janzen, E.; Mueller, M.; Kolter-Jung, D.; Kneen, M.M.; McLeish, M.J.; Pohl, M. Characterization of benzaldehyde lyase from Pseudomonas fluorescens: A versatile enzyme for asymmetric C-C bond formation (2006), Bioorg. Chem., 34, 345-361.
[Hildebrand 2007] Hildebrand, F.; Kuehl, S.; Pohl, M.; Vasic-Racki, D.; Mueller, M.; Wandrey, C.; Luetz, S. The production of (R)-2-hydroxy-1-phenyl-propan-1-one derivatives by benzaldehyde lyase from Pseudomonas fluorescens in a continuously operated membrane reactor (2007), Biotechnol. Bioeng., 96, 835-843.
[Ansorge-Schumacher 2006] Ansorge-Schumacher, M.B.; Greiner, L.; Schroeper, F.; Mirtschin, S.; Hischer, T. Operational concept for the improved synthesis of (R)-3,3-furoin and related hydrophobic compounds with benzaldehyde lyase (2006), Biotechnol. J., 1, 564-568.
[Kuehl 2007] Kuehl, S.; Zehentgruber, D.; Pohl, M.; Mueller, M.; Luetz, S. Process development for enzyme catalysed asymmetric C-C-bond formation (2007), Chem. Eng. Sci., 62, 5201-5205.
[Knoll 2006] Knoll, M.; Mueller, M.; Pleiss, J.; Pohl, M. Factors mediating activity, selectivity, and substrate specificity for the thiamin diphosphate-dependent enzymes benzaldehyde lyase and benzoylformate decarboxylase (2006), Chembiochem, 7, 1928-1934.
[Mikolajek 2007a] Mikolajek, R.; Spiess, A.C.; Pohl, M.; Lamare, S.; Buechs, J. An activity, stability and selectivity comparison of propioin synthesis by thiamine diphosphate-dependent enzymes in a solid/gas bioreactor (2007), Chembiochem, 8, 1063-1070.
[Calik 2006] Calik, P.; Yilgoer, P.; Demir, A.S. Influence of controlled-pH and uncontrolled-pH operations on recombinant benzaldehyde lyase production by Escherichia coli (2006), Enzyme Microb. Technol., 38, 617-627.
[Dominguez de Maria 2007] Dominguez de Maria, P.; Pohl, M.; Gocke, D.; Groeger, H.; Trauthwein, H.; Stillger, T.; Walter, L.; Mueller, M. Asymmetric synthesis of aliphatic 2-hydroxy ketones by enzymatic carboligation of aldehydes (2007), Eur. J. Org. Chem., 2007, 2940-2944.
[Mikolajek 2007b] Mikolajek, R.; Spiess, A.C.; Buechs, J. Feasibility of gas/solid carboligation: conversion of benzaldehyde to benzoin using thiamine diphosphate-dependent enzymes (2007), J. Biotechnol., 129, 723-725.
[Dominguez de Maria 2006] Dominguez de Maria, P.; Stillger, T.; Pohl, M.; Wallert, S.; Drauz, K.; Groeger, H.; Trauthwein, H.; Liese, A. Preparative enantioselective synthesis of benzoins and (R)-2-hydroxy-1-phenylpropanone using benzaldehyde lyase (2006), J. Mol. Catal. B, 38, 43-47.
[Stillger 2006] Stillger, T.; Pohl, M.; Wandrey, C.; Liese, A. Reaction engineering of benzaldehyde lyase from Pseudomonas fluorescens catalyzing enantioselective C-C bond formation (2006), Org. Proc. Res. Dev., 10, 1172-1177.
[Dominguez de Maria 2008] Dominguez de Maria, P.; Stillger, T.; Pohl, M.; Kiesel, M.; Liese, A.; Groeger, H.; Trauthwein, H. Enantioselective C-C bond ligation using recombinant Escherichia coli-whole-cell biocatalysts (2008), Adv. Synth. Catal., 350, 165-173.
[Chakraborty 2008] Chakraborty, S.; Nemeria, N.; Yep, A.; McLeish, M.J.; Kenyon, G.L.; Jordan, F. Mechanism of benzaldehyde lyase studied via thiamin diphosphate-bound intermediates and kinetic isotope effects (2008), Biochemistry, 47, 3800-3809.
[Brandt 2008] Brandt, G.S.; Nemeria, N.; Chakraborty, S.; McLeish, M.J.; Yep, A.; Kenyon, G.L.; Petsko, G.A.; Jordan, F.; Ringe, D. Probing the active center of benzaldehyde lyase with substitutions and the pseudosubstrate analogue benzoylphosphonic acid methyl ester (2008), Biochemistry, 47, 7734-7743.
[Zavrel 2008] Zavrel, M.; Schmidt, T.; Michalik, C.; Ansorge-Schumacher, M.; Marquardt, W.; Buechs, J.; Spiess, A.C. Mechanistic kinetic model for symmetric carboligations using benzaldehyde lyase (2008), Biotechnol. Bioeng., 101, 27-38.
[Schmidt 2009] Schmidt, T.; Zavrel, M.; Spiess, A.; Ansorge-Schumacher, M.B. Biochemical peculiarities of benzaldehyde lyase from Pseudomonas fluorescens Biovar I in the dependency on pH and cosolvent concentration (2009), Bioorg. Chem., 37, 84-89.
[Mikolajek 2009] Mikolajek, R.J.; Spiess, A.C.; Pohl, M.; Buechs, J. Propioin synthesis using thiamine diphosphate-dependent enzymes (2009), Biotechnol. Prog., 25, 132-138.
[Brandt 2010] Brandt, G.S.; Kneen, M.M.; Petsko, G.A.; Ringe, D.; McLeish, M.J. Active-site engineering of benzaldehyde lyase shows that a point mutation can confer both new reactivity and susceptibility to mechanism-based inhibition (2010), J. Am. Chem. Soc., 132, 438-439.
[Wiemann 2009] Wiemann, L.O.; Buthe, A.; Klein, M.; van den Wittenboer, A.; Daehne, L.; Ansorge-Schumacher, M.B. Encapsulation of synthetically valuable biocatalysts into polyelectrolyte multilayer systems (2009), Langmuir, 25, 618-623.
[Natalia 2011] Natalia, D.; Kohlmann, C.; Ansorge-Schumacher, M.B.; Greiner, L. Direct spectrophotometric assay for benzaldehyde lyase activity (2011), Biotechnol. Res. Int., 2011, 478925.
[Van Den Wittenboer 2010] Van Den Wittenboer, A.; Niemeijer, B.; Karmee, S.; Ansorge-Schumacher, M. Systematic assessment of the stability of benzaldehyde lyase in aqueous-organic biphasic systems and its stabilization by modification with methoxy-poly(ethylene) glycol (2010), J. Mol. Catal. B, 67, 208-213.
[Mueller 2013] Mueller, C.R.; Perez-Sanchez, M.; Dominguez de Maria, P. Benzaldehyde lyase-catalyzed diastereoselective C-C bond formation by simultaneous carboligation and kinetic resolution (2013), Org. Biomol. Chem., 11, 2000-2004.
[Hernandez 2017] Hernandez, K.; Parella, T.; Petrillo, G.; Uson, I.; Wandtke, C.M.; Joglar, J.; Bujons, J.; Clapes, P. Intramolecular benzoin reaction catalyzed by benzaldehyde lyase from Pseudomonas fluorescens biovar I (2017), Angew. Chem. Int. Ed. Engl., 56, 5304-5307 .
[Zhang 2014] Zhang, J.; Sheng, X.; Hou, Q.; Liu, Y. Theoretical investigation on the dissociation of (R)-benzoin catalyzed by benzaldehyde lyase (2014), Int. J. Quantum Chem., 114, 375-382 .
[Maugeri 2014] Maugeri, Z.; Dominguez De Maria, P. Benzaldehyde lyase (BAL)-catalyzed enantioselective CC bond formation in deep-eutectic-solvents-buffer mixtures (2014), J. Mol. Catal. B, 107, 120-123 .
[Peng 2021] Peng, M.; Siebert, D.L.; Engqvist, M.K.M.; Niemeyer, C.M.; Rabe, K.S. Modeling-assisted design of thermostable benzaldehyde lyases from Rhodococcus erythropolis for continuous production of alpha-hydroxy ketones (2021), Chembiochem, 23, e202100468.